FGF3 (Homo sapiens): relations recorded in Comparative Toxicogenomics Database
This database curates links between chemicals and genes. Its gene-to-gene pairs are inferred by rule, often only because both genes are linked to the same chemical, so the cited papers may not show a direct effect.

FGF3 has its expression controlled by ESR2 [PMID 20404318].
FGF3 is affected by (+)-taxifolin [PMID 17541156]; 17beta-estradiol [PMID 20404318]; CGP 52608 [PMID 28238834]; benzo[a]pyrene [PMID 27901495]; sodium arsenite [PMID 28589171, 33939924]; valproic acid [PMID 29154799].
FGF3 is in a complex with CAPRIN1; RORA.